Organism: Rickettsia prowazekii (strain Madrid E)

Member: Succinate dehydrogenase cytochrome b556 subunit, gene sdhC (RP126), UniProt P41085
  Cofactors: heme
  Location: Cell inner membrane; Multi-pass membrane protein
  Function: Membrane-anchoring subunit of succinate dehydrogenase (SDH).
Member: Succinate dehydrogenase hydrophobic membrane anchor subunit, gene sdhD (RP127), UniProt P41086
  Cofactors: heme
  Location: Cell inner membrane; Multi-pass membrane protein
  Function: Membrane-anchoring subunit of succinate dehydrogenase (SDH).

Sub-pathway: isocitrate from oxaloacetate
Step 1 of 2: Citrate synthase, gene gltA (RP844), UniProt P09948, EC 2.3.3.16
  oxaloacetate + acetyl-CoA + H2O = citrate + CoA + H(+) [RHEA:16845]
  Regulation: Allosterically inhibited by NADH.
Step 2 of 2: Aconitate hydratase A, gene acnA (RP799), UniProt Q9ZCF4, EC 4.2.1.3, 4.2.1.99
  citrate = D-threo-isocitrate [RHEA:10336]
  (2S,3R)-3-hydroxybutane-1,2,3-tricarboxylate = 2-methyl-cis-aconitate + H2O [RHEA:17941]
  Cofactors: [4Fe-4S] cluster
  Evidence for the pathway: by similarity

Sub-pathway: succinate from succinyl-CoA (ligase route)
Step 1 of 1: Succinate--CoA ligase [ADP-forming] subunit beta, gene sucC (RP433), UniProt O05966, EC 6.2.1.5
  succinyl-CoA + ADP + phosphate => succinate + ATP + CoA [RHEA:17661]
  succinyl-CoA + GDP + phosphate => GTP + succinate + CoA [RHEA:22120]
  Cofactors: Mg(2+)
  Function: Succinyl-CoA synthetase functions in the citric acid cycle (TCA), coupling the hydrolysis of succinyl-CoA to the synthesis of either ATP or GTP and thus represents the only step of substrate-level phosphorylation in the TCA. The beta subunit provides nucleotide specificity of the enzyme and binds the substrate succinate, while the binding sites for coenzyme A and phosphate are found in the alpha subunit.
  Evidence for the pathway: by sequence model
Step 1 of 1: Succinate--CoA ligase [ADP-forming] subunit alpha, gene sucD (RP432), UniProt O08371, EC 6.2.1.5
  succinyl-CoA + ADP + phosphate => succinate + ATP + CoA [RHEA:17661]
  succinyl-CoA + GDP + phosphate => GTP + succinate + CoA [RHEA:22120]
  Function: Succinyl-CoA synthetase functions in the citric acid cycle (TCA), coupling the hydrolysis of succinyl-CoA to the synthesis of either ATP or GTP and thus represents the only step of substrate-level phosphorylation in the TCA. The alpha subunit of the enzyme binds the substrates coenzyme A and phosphate, while succinate binding and nucleotide specificity is provided by the beta subunit.
  Evidence for the pathway: by sequence model

Sub-pathway: fumarate from succinate (bacterial route)
Step 1 of 1: Succinate dehydrogenase flavoprotein subunit, gene sdhA (RP128), UniProt P31038, EC 1.3.5.1
  a quinone + succinate = fumarate + a quinol [RHEA:40523]
  Cofactors: FAD
  Location: Cell inner membrane; Peripheral membrane protein; Cytoplasmic side
  Evidence for the pathway: by similarity
Step 1 of 1: Succinate dehydrogenase iron-sulfur subunit, gene sdhB (RP044), UniProt Q9ZEA1, EC 1.3.5.1
  a quinone + succinate = fumarate + a quinol [RHEA:40523]
  Cofactors: [2Fe-2S] cluster, [3Fe-4S] cluster, [4Fe-4S] cluster

Sub-pathway: (S)-malate from fumarate
Step 1 of 1: Fumarate hydratase class II, gene fumC (RP665), UniProt Q9ZCQ4, EC 4.2.1.2
  (S)-malate = fumarate + H2O [RHEA:12460]
  Location: Cytoplasm
  Evidence for the pathway: by sequence model

Pathway: tricarboxylic acid cycle (carbohydrate metabolism) in Rickettsia prowazekii (strain Madrid E).
